Curated chemical-gene interactions, Comparative Toxicogenomics Database
Organism: Crotalus scutulatus scutulatus

Effects on cell and tissue processes:
- the compound results in decreased phospholipase A2 activity (PMID 27571102)

Compound: varespladib methyl (MeSH C545088)
